Organism: Homo sapiens
Source: OmniPath curated transcription factor targets

Targets, with the resources that list them (27):
- AMH (anti-Mullerian hormone): CollecTRI, DoRothEA, ExTRI, KEGG, NTNU.Curated, TFe, TRRUST; PMID 11097782, 11259267, 12732652, 14689607, 21187121, 24705165, 9707325, 9774680
- AR (androgen receptor): CollecTRI, DoRothEA, ExTRI, GEREDB, NTNU.Curated, TRRUST; PMID 17234760
- BEST1 (bestrophin 1): CollecTRI, DoRothEA, ExTRI, GEREDB, NTNU.Curated, Pavlidis2021, SIGNOR, TRRUST; PMID 20530484
- CDK4 (cyclin dependent kinase 4): CollecTRI, DoRothEA, TRRUST; PMID 20651055
- CDKN1A (cyclin dependent kinase inhibitor 1A): CollecTRI, DoRothEA, ExTRI, GEREDB, HOCOMOCO, NTNU.Curated, Pavlidis2021, SIGNOR, TRRUST; PMID 11514554, 19273910, 20651055
- CEACAM1 (CEA cell adhesion molecule 1): CollecTRI, DoRothEA, ExTRI, NTNU.Curated, TFe, TRRUST; PMID 18794798, 22209504
- CEBPD (CCAAT enhancer binding protein delta): CollecTRI, ExTRI, NTNU.Curated, SIGNOR; PMID 19254573, 21862616
- COL11A2 (collagen type XI alpha 2 chain): CollecTRI, DoRothEA, ExTRI, GEREDB, NTNU.Curated, SIGNOR, TRRUST; PMID 10980415, 12783851, 15694126, 20940257
- COL2A1 (collagen type II alpha 1 chain): CollecTRI, DoRothEA, ExTRI, GEREDB, GOA, NTNU.Curated, Pavlidis2021, SIGNOR, TRRUST; PMID 10825206, 10980415, 12713737, 12732631, 12935820, 15623506, 18390577, 18636947 and 13 more
- DCC (DCC netrin 1 receptor): CollecTRI, DoRothEA, SIGNOR, TRRUST; PMID 19745029
- DCT (dopachrome tautomerase): CollecTRI, DoRothEA, GEREDB, TRRUST; PMID 17702866
- HES1 (hes family bHLH transcription factor 1): CollecTRI, DoRothEA, ExTRI, NTNU.Curated, Pavlidis2021, ReMap, TRRUST; PMID 17267606, 19322650
- KLF4 (KLF transcription factor 4): CollecTRI, DoRothEA, TRRUST; PMID 18977346
- MIA (MIA SH3 domain containing): CollecTRI, DoRothEA, ExTRI, HOCOMOCO, NTNU.Curated, Pavlidis2021, TRRUST; PMID 10320524, 12783851, 15722556, 23727861
- MITF (melanocyte inducing transcription factor): CollecTRI, DoRothEA, GEREDB, TRRUST; PMID 17702866
- NES (nestin): CollecTRI, DoRothEA, ExTRI, GEREDB, NTNU.Curated, TRRUST; PMID 18923447, 19845757
- NR5A1 (nuclear receptor subfamily 5 group A member 1): CollecTRI, DoRothEA, TRRUST; PMID 11875113, 24591553
- POU3F2 (POU class 3 homeobox 2): CollecTRI, DoRothEA, TRRUST; PMID 15896776
- PRAME (PRAME nuclear receptor transcriptional regulator): CollecTRI, DoRothEA, GEREDB, JASPAR, SIGNOR, TRRUST; PMID 19273910
- RGR (retinal G protein coupled receptor): CollecTRI, DoRothEA, DoRothEA-A, ExTRI, HOCOMOCO, NTNU.Curated, ORegAnno; PMID 24634209
- RLBP1 (retinaldehyde binding protein 1): CollecTRI, DoRothEA, ExTRI, NTNU.Curated, ORegAnno; PMID 24634209
- RPE65 (retinoid isomerohydrolase RPE65): CollecTRI, DoRothEA, ExTRI, NTNU.Curated, ORegAnno; PMID 24634209
- RXFP2 (relaxin family peptide receptor 2): CollecTRI, DoRothEA, ExTRI, NTNU.Curated, TRRUST; PMID 19416188
- SF1 (splicing factor 1): CollecTRI, DoRothEA, TRRUST; PMID 12837698
- SHH (sonic hedgehog signaling molecule): CollecTRI, DoRothEA, TRRUST; PMID 20569257
- SOX10 (SRY-box transcription factor 10): CollecTRI, DoRothEA, ExTRI, NTNU.Curated, TRRUST; PMID 15896776, 18950534
- TYR (tyrosinase): CollecTRI, DoRothEA, GEREDB, TRRUST; PMID 17702866

Transcription factor: SOX9 (SRY-box transcription factor 9)
